Organism: Saccharomyces cerevisiae S288C
Source: YeastPathways SGD 22.5

Reaction steps:
1. 2 ATP + L-glutamine + hydrogencarbonate + H2O => L-glutamate + carbamoyl phosphate + 2 ADP + phosphate + 2 H+ (EC 6.3.5.5)
   enzyme: carbamoyl-phosphate synthetase, gene not recorded (protein CPX-579); evidence: PMID 8626695
   enzyme: carbamoyl phosphate synthase, encoded by URA2 (YJL130C); inhibited by UTP (allosteric); evidence: experimental, PMID 9489999
2. L-aspartate + carbamoyl phosphate => H+ + N-carbamoyl-L-aspartate + phosphate (EC 2.1.3.2)
   enzyme: aspartate carbamoyltransferase, encoded by URA2 (YJL130C); activated by UTP (allosteric); evidence: experimental, PMID 9489999
3. H+ + N-carbamoyl-L-aspartate => (S)-dihydroorotate + H2O (EC 3.5.2.3)
   enzyme: dihydrooratase, encoded by URA4 (YLR420W); evidence: experimental, PMID 2897615
4. an electron-transfer quinone + (S)-dihydroorotate [in] => an electron-transfer quinol + orotate [in] (EC 1.3.5.2; location: inner membrane (sensu Gram-negative Bacteria))
   enzyme: dihydroorotate dehydrogenase subunit, encoded by URA1 (YKL216W)
5. 5-phospho-α-D-ribose 1-diphosphate + orotate => orotidine 5'-phosphate + diphosphate (EC 2.4.2.10)
   enzyme: orotate phosphoribosyltransferase, encoded by URA5 (YML106W); evidence: experimental, PMID 2651891
   enzyme: orotate phosphoribosyltransferase, encoded by URA10 (YMR271C); evidence: experimental, PMID 2182197
6. H+ + orotidine 5'-phosphate => CO2 + UMP (EC 4.1.1.23)
   enzyme: orotidine-5'-phosphate decarboxylase, encoded by URA3 (YEL021W); inhibited by 1-(5'-phospho-β-D-ribofuranosyl)barbiturate; Km orotidine 5'-phosphate 0.7 µM; evidence: experimental, PMID 370827
7. ATP + UMP => ADP + UDP (EC 2.7.4.22, 2.7.4.14)
   enzyme: bifunctional thymidylate/uridylate kinase, encoded by CDC8 (YJR057W)
   enzyme: UMP kinase, encoded by URA6 (YKL024C); evidence: experimental, PMID 1655742
8. UDP + ATP => UTP + ADP (EC 2.7.4.6)
   enzyme: UDP kinase, encoded by YNK1 (YKL067W); Km UDP 280 µM; evidence: experimental, PMID 1659321
9. L-glutamine + H2O + UTP + ATP => 2 H+ + ADP + phosphate + CTP + L-glutamate (EC 6.3.4.2)
   enzyme: CTP synthase, encoded by URA7 (YBL039C), URA8 (YJR103W)

Genes (11): URA2, URA4, URA1, URA5, URA10, URA3, CDC8, URA6, YNK1, URA7, URA8

The pathway described above is: de novo biosynthesis of pyrimidine ribonucleotides

Identifier: PYRIMID-RNTSYN-PWY
Synonyms: pyrimsyn; pyrimidine biosynthesis
Pathway class: Nucleoside and Nucleotide Biosynthesis
References: PMID 9485596, 22419079, 2283036, 9858611

Summary:
Purine and pyrimidine nucleotides serve many diverse and essential roles in the cell. They are precursors to DNA, RNA, and many important metabolites (e.g. CDP-diacylglycerol). In addition, nucleotides can be used as an energy source (primarily as ATP), signaling molecules, and cofactor components (e.g. coenzyme A).

In S. cerevisiae, the initial steps of de novo pyrimidine biosynthesis are catalyzed by the bifunctional carbamoylphosphate synthetase/aspartate transcarbamylase Ura2p. In the first step, Ura2p catalyzes the synthesis of carbamoylphosphate from CO2, ATP, and glutamine. In the second, Ura2p condenses carbamoylphosphate with aspartate to yield ureidosuccinate/carbamoyl-L-aspartate. Third, dihydroorotase (Ura4p) catalyzes closure of the pyrimidine ring of ureidosuccinate to form dihydroorotate (DHO). DHO, in turn, is oxidized to orotic acid (OA), condensed with phosphoribosyl pyrophosphate to form orotidine 5-monophosphate, and finally decarboxylated to yield UMP. These three steps are catalyzed by Ura1p, Ura5p/Ura10p, and Ura3p, respectively. UMP may then undergo further processing to form other pyrimidines.

The de novo pyrimidine pathway is regulated at both the enzymatic and transcriptional levels. Ura2p, which catalyzes the first committed step of the pathway, is subject to end product feedback inhibition by UTP. Transcription of URA2 is repressed by UTP and uracil. Furthermore, transcription of URA2 and several other genes in the pathway is upregulated in response to pyrimidine starvation. Upregulation of URA1, URA3, and URA4 during pyrimidine starvation depends upon the zinc finger transcription factor Ppr1p. Two intermediates in the pyrimidine pathway regulate the transcriptional activity of Ppr1p: DHO and OA. At low concentrations, these intermediates convert Ppr1p into its active state, resulting in transcription of URA genes. High concentrations of DHO and OA, however, inhibit Ppr1p activity in vitro.

References: [PMID 22419079][PMID 2283036][PMID 9858611]
